# Membrane Protein Insertase (YidC/Alb3/Oxa1)
Organism: Homo sapiens
Source: TCDB, family

Members (2):
COX18, OXA1L